Complement regulators
The tumour microenvironment links complement system dysregulation and hypoxic signalling﻿. Monica M Olcina, et al. Br J Radiol. 2019 Jan;92(1093):20180069. PMC6435069, Figure 2

Schematic representation of complement regulators. Effects of the complement system are controlled by membrane-bound and soluble regulators. Complement regulators either inhibit proteases or accelerate the decay of certain complement components. C1 inhibitor (C1-INH) inhibits the serine proteases that cleave C4 and C2. C4 binding protein (C4BP) accelerates the decay of the classical pathway C3 convertase. Membrane cofactor protein (MCP) and CR1 are cofactors for Factor I, which degrades C3b and C4b fragments. Factor H degrades alternative pathway convertases. DAF and CR1 also accelerate decay of C3 convertases. Protectin and vitronectin prevent assembly of the MAC and the carboxypeptidases N, B and R degrade C3a and C5a to their less potent forms., MAC, membrane attack complex.

Automatic matches of the figure's words to Homo sapiens gene names (unchecked): C3, C2, CD46, C4B, C5, CS, C9, C4A, C7
